Reaction: H2O + Bacillithiol <-> Cysteine + Glucosamine malate (SABIO-RK)

Bacillus anthracis: In linear amides (EC 3.5.1), bshB1 (Q81ST8). Source: Cross-functionalities of Bacillus deacetylases involved in bacillithiol biosynthesis and bacillithiol-S-conjugate detoxification pathways (PMID 23758290).
  - Bacillithiol + H2O => Glucosamine malate + Cysteine; rate law Michaelis-Menten; recombinant; pH 7.4, 37 °C; kcat/Km(Bacillithiol) 1.4 ± 0.18 M^-1 s^-1, concentration(Bacillithiol) 0.0002 to 0.01 M, Km(Bacillithiol) 0.00048 ± 5e-05 M, concentration(unknown compound) 0.0005 to 0.1 mg/ml, kcat 0.0007 ± 1.5e-05 s^-1
Bacillus anthracis: In linear amides (EC 3.5.1), bshB2 (Q81WT0). Source: Cross-functionalities of Bacillus deacetylases involved in bacillithiol biosynthesis and bacillithiol-S-conjugate detoxification pathways (PMID 23758290).
  - H2O + Bacillithiol => Glucosamine malate + Cysteine; rate law Michaelis-Menten; recombinant; pH 7.4, 37 °C; concentration(unknown compound) 0.0005 to 0.1 mg/ml, kcat 0.0011 ± 0.00014 s^-1, concentration(Bacillithiol) 0 to 0.005 M